Relations of Homo sapiens OCSTAMP in Comparative Toxicogenomics Database, through Pathway Commons

OCSTAMP is affected by Aflatoxin B2 alpha [PMID 30157460]; Resveratrol [PMID 23557933]; benzo[a]pyrene [PMID 27901495]; cholesterol [PMID 26296894]; leflunomide [PMID 28988120]; malathion [PMID 37047231].